U 69593
organism not stated, Comparative Toxicogenomics Database, MeSH C045444

Interactions in context:
- U 69593 binds to and results in increased activity of OPRK1 protein (PMID 10435406, 10958121, 11113311)
